Text mining of the figure suggests these Homo sapiens genes: PTGS2, PTGS1, PTGES, PTGR1, PGD, PGF, HPGD, PTGER3, PTGER2, PTGER1, PTGER4, PTGDR2, PTGFR, PTGIR, TBXA2R

Caption: Diagram depicting the prostanoid synthesis pathway and the effects of PGE2 on its receptor subtypes. Highlighted boxes identify prostaglandin-related genes that are upregulated in the gastric antrums of Lepob tissues. We hypothesize that upregulation of PTGES, encoding microsomal PGE2 synthase, results in increased levels of PGE2, which in turn results in abnormal antral slow wave and contractile activity. The PTGER1–3 receptors are also upregulated and likely play a role in the altered gastric motor activity. IP3, inositol triphosphate.
Paper: The Role of Prostaglandins in Disrupted Gastric Motor Activity Associated With Type 2 Diabetes. Peter J. Blair, et al. Diabetes. 2019 Mar;68(3):637-647. PMC6385756, F7
Pathway figure: Diagram depicting the prostanoid synthesis pathway and the effects of PGE2 on its receptor subtypes
